Organism: not recorded
EC: 2.7.1.23

Reactions catalysed:
Adenosine triphosphate + NAD => Adenosine diphosphate + NADP

Function:
Mitochondrial NAD(+) kinase that phosphorylates NAD(+) to yield NADP(+). Can use both ATP or inorganic polyphosphate as the phosphoryl donor.

Enzyme or complex: NAD+ kinase (NAD kinase 2, mitochondrial, nadk2, UniProt A0A0R4IKV3)